Relations of Homo sapiens UGDH in Comparative Toxicogenomics Database, through Pathway Commons
Gene-to-gene relations here were derived automatically, often by joining two papers through a shared chemical. They need not mean that one gene acts on the other.

UGDH has its expression controlled by ESR2 [PMID 20884965]; FGF2 [PMID 37664457]; NOG [PMID 27188386]; PPARA [PMID 16292757]; RXRA [PMID 16292757]; TGFB1 [PMID 30165855].
UGDH has its state changed by ATOX1 [PMID 15359738, 32278528]; ATP7A [PMID 11350187, 14985339, 15359738, 15467011, 15923132, 21336677 and 5 more]; ATP7B [PMID 15359738, 16549536, 24368744, 24522273, 32278528]; CLDN3 [PMID 15359738, 23053666]; CLDN4 [PMID 15359738, 23053666]; FLOT1 [PMID 22669515, 25895662]; FLOT2 [PMID 22669515, 25895662]; MTHFR [PMID 15359738, 24583748]; SCO1 [PMID 15359738, 21563821]; SCO2 [PMID 15359738, 21563821, 23345593]; SELENBP1 [PMID 15359738, 23720494]; SLC31A1 [PMID 15359738, 25594011, 32278528]; SLC31A2 [PMID 15359738, 24522273]; SMIM1 [PMID 15359738, 23720494].
UGDH is affected by (-)-epigallocatechin 3-gallate [PMID 16084531]; 17beta-estradiol [PMID 19619570, 21185374, 30165855]; 17beta-hydroxy-5alpha-androstan-3-one [PMID 29581250]; 2,3,7,8-tetrachlorodibenzodioxine [PMID 19619570, 33387578]; 2-hydroxyethyl methacrylate [PMID 30497689]; 2-methylcholine [PMID 21179406]; 4,4'-sulfonyldiphenol [PMID 34186270]; 9-cis-retinoic acid [PMID 16292757]; Arsenic Trioxide [PMID 20458559, 25258189]; Bisphenol B [PMID 34186270]; Copper; N(alpha)-methyl-L-tryptophan [PMID 31054353]; N-acetyl-L-cysteine [PMID 16084531]; N-methyl-4-phenylpyridinium [PMID 24810058]; acrylamide [PMID 32763439]; aristolochic acid A [PMID 33212167]; benzatropine [PMID 34122009]; benzo[a]pyrene [PMID 21714911, 24464499, 27901495]; bisphenol A [PMID 21786754, 30903817, 34186270]; bisphenol F [PMID 34186270]; butanal [PMID 26079696]; cadmium sulfate [PMID 18654764]; caffeine [PMID 35688186]; celastrol [PMID 17010675]; cisplatin [PMID 16803524, 19561079].
UGDH is affected by cobalt dichloride [PMID 18654764, 19376846, 22941251, 24386269]; coumestrol [PMID 19167446]; cyclosporin A [PMID 20106945]; deguelin [PMID 33512557]; dorsomorphin [PMID 27188386]; eugenol [PMID 16292757]; gedunin [PMID 17010675]; genistein [PMID 15378649, 16865672, 20884965]; isoflavones [PMID 17374662]; ivermectin [PMID 32959892]; lead(II) chloride [PMID 18654764]; methylarsonous acid [PMID 23487506]; methylisothiazolinone [PMID 31629900]; methylmercury compound [PMID 28496038]; ochratoxin A [PMID 32905824]; paracetamol [PMID 21420995, 29067470, 33387578]; perfluorooctanoic acid [PMID 22609092, 26879310]; piperine [PMID 16292757]; pirinixic acid [PMID 16292757]; rifampicin [PMID 16292757]; rotenone [PMID 33512557]; silicon dioxide [PMID 25895662]; sodium arsenite [PMID 28595984, 29319823, 34032870]; sulforaphane [PMID 31838189]; tanespimycin [PMID 31370342].
UGDH is affected by tunicamycin [PMID 22378314, 29453283]; valproic acid [PMID 23179753, 25979313, 26272509, 27188386, 28001369, 29154799].